declopramide
Mus musculus, Comparative Toxicogenomics Database, MeSH C072799

Declopramide results in increased activity of protein:
- Casp9 (PMID 11953831)

Interactions in context:
- BCL2 protein inhibits the reaction [declopramide results in increased activity of CASP9 protein] (PMID 11953831)
- BCL2 protein results in decreased susceptibility to declopramide (PMID 11953831)
